1,6-dichlorosucrose
Homo sapiens, Comparative Toxicogenomics Database, MeSH C039464

Interactions in context:
- 1,6-dichlorosucrose results in increased activity of [TAS1R2 protein binds to TAS1R3 protein] (PMID 20173092)
